# Muscular Dystrophies, Limb-Girdle
Organism: Homo sapiens
Source: DisGeNet, disease

Members (44):
- ANO5, CAPN3, CAV3, COL6A1, COL6A2, COL6A3, CRPPA, DAG1, DES, DMD, DNAJB6, DUX4, DYSF, EMD, FHL1, FKRP, FKTN, FLNC, GAA, GMPPB, GNE, HNRNPDL, LIMS2, LMNA, MYOT, PLEC, POMGNT1, POMGNT2, POMK, POMT1, POMT2, POPDC1, SGCA, SGCB, SGCD, SGCG, SMCHD1, SYNE1, SYNE2, TCAP, TRAPPC11, TRIM32, TTN, VCP